Relations of Homo sapiens PISD in Comparative Toxicogenomics Database, through Pathway Commons

PISD is affected by 17beta-estradiol [PMID 16009131, 19619570]; 2,3,7,8-tetrachlorodibenzodioxine [PMID 19465110, 19619570]; 2-methylcholine [PMID 21179406]; 4,4'-sulfonyldiphenol [PMID 31601247]; N(alpha)-methyl-L-tryptophan [PMID 31054353]; acrolein [PMID 32845096]; aristolochic acid A [PMID 33212167]; benzo[a]pyrene [PMID 27901495]; bisphenol A [PMID 31601247]; cadmium atom [PMID 35301059]; cadmium dichloride [PMID 21457566]; copper(II) sulfate [PMID 19549813]; diazinon [PMID 22964155]; doxorubicin [PMID 29803840]; methotrexate [PMID 24449571]; ozone [PMID 32845096, 35430440]; perfluorooctanoic acid [PMID 26879310]; temozolomide [PMID 31758290]; valproic acid [PMID 25979313, 29501571]; zoledronic acid [PMID 24714768].